RHEA:21436: [elongation factor 2] kinase

Enzyme classification: EC 2.7.11.20, [elongation factor 2] kinase
Equation: [translation elongation factor 2] + ATP = [translation elongation factor 2]-phosphate + ADP + H(+)
Left side:
- [translation elongation factor 2]: GENERIC:11268; reactive part hydroxy group (CHEBI:43176)
- ATP [ATP(4−)]: CHEBI:30616; formula C10H12N5O13P3, charge -4; SMILES Nc1ncnc2c1ncn2[C@@H]1O[C@H](COP(=O)([O-])OP(=O)([O-])OP(=O)([O-])[O-])[C@@H](O)[C@H]1O
Right side:
- [translation elongation factor 2]-phosphate: GENERIC:11269; reactive part phosphate group (CHEBI:68546)
- ADP [ADP(3−)]: CHEBI:456216; formula C10H12N5O10P2, charge -3; SMILES Nc1ncnc2c1ncn2[C@@H]1O[C@H](COP(=O)([O-])OP(=O)([O-])[O-])[C@@H](O)[C@H]1O
- H(+) [hydron]: CHEBI:15378; formula H, charge 1; SMILES [H+]
Reaction SMILES (left to right): *O[H].NC1=NC=NC2=C1N=CN2[C@@H]1O[C@H](COP(=O)([O-])OP(=O)([O-])OP(=O)([O-])[O-])[C@@H](O)[C@H]1O>>*OP(=O)([O-])[O-].NC1=NC=NC2=C1N=CN2[C@@H]1O[C@H](COP(=O)([O-])OP(=O)([O-])[O-])[C@@H](O)[C@H]1O.[H+]
Status: approved, chemically balanced.
Gene Ontology function: GO:0004686 elongation factor-2 kinase activity
Cross-references: MetaCyc 2.7.11.20-RXN

Enzymes curated in Swiss-Prot (4 proteins, 4 organisms):
- Caenorhabditis elegans: efk-1, Eukaryotic elongation factor 2 kinase (O01991; physiological direction left-to-right; experimental; PMID:9144159)
- Homo sapiens (Human): EEF2K, Eukaryotic elongation factor 2 kinase (O00418; experimental; PMID:11015200, PMID:9144159)
- Mus musculus (Mouse): Eef2k, Eukaryotic elongation factor 2 kinase (O08796; experimental; PMID:34815424, PMID:9144159)
- Rattus norvegicus (Rat): Eef2k, Eukaryotic elongation factor 2 kinase (P70531; physiological direction left-to-right; experimental; PMID:9144159)

Literature: PMID:21394738, PMID:15158453
